L-leucine biosynthesis in Buchnera aphidicola subsp. Acyrthosiphon pisum (strain APS) (Acyrthosiphon pisum symbiotic bacterium)

Class: Amino-acid biosynthesis

Sub-pathway: L-leucine from 3-methyl-2-oxobutanoate
Step 1 of 4: 2-isopropylmalate synthase, gene leuA (BUpL04), UniProt Q9ZEY8, EC 2.3.3.13
  3-methyl-2-oxobutanoate + acetyl-CoA + H2O = (2S)-2-isopropylmalate + CoA + H(+) [RHEA:21524]
  Cofactors: Mn(2+)
  Location: Cytoplasm
  Function: Catalyzes the condensation of the acetyl group of acetyl-CoA with 3-methyl-2-oxobutanoate (2-ketoisovalerate) to form 3-carboxy-3-hydroxy-4-methylpentanoate (2-isopropylmalate).
  Evidence for the pathway: by sequence model
Step 2 of 4: 3-isopropylmalate dehydratase large subunit, gene leuC (BUpL06), UniProt P56934, EC 4.2.1.33
  (2R,3S)-3-isopropylmalate = (2S)-2-isopropylmalate [RHEA:32287]
  Cofactors: [4Fe-4S] cluster
  Evidence for the pathway: by sequence model
Step 2 of 4: 3-isopropylmalate dehydratase small subunit, gene leuD (BUpL07), UniProt P56935, EC 4.2.1.33
  (2R,3S)-3-isopropylmalate = (2S)-2-isopropylmalate [RHEA:32287]
  Function: Catalyzes the isomerization between 2-isopropylmalate and 3-isopropylmalate, via the formation of 2-isopropylmaleate.
Step 3 of 4: 3-isopropylmalate dehydrogenase, gene leuB (BUpL05), UniProt P56933, EC 1.1.1.85
  (2R,3S)-3-isopropylmalate + NAD(+) = 4-methyl-2-oxopentanoate + CO2 + NADH [RHEA:32271]
  Cofactors: Mg(2+), Mn(2+)
  Location: Cytoplasm
